AnvM-mediated regulation and its interaction with host cell
Pseudomonas aeruginosa Regulatory Protein AnvM Controls Pathogenicity in Anaerobic Environments and Impacts Host Defense. Yingchao Zhang, et al. mBio. 2019 Jul-Aug;10(4):e01362-19. PMC6650552, F6

Model of AnvM-mediated regulation and its interaction with host cell. The regulatory pathways of AnvM are proposed based on our current observations and previous studies. In the present study, we demonstrated that AnvM interacted with MvfR and Anr. Under anaerobic conditions, AnvM is expressed at a high level and interacts with MvfR to promote the expression of hsiA and pqsA, thus activating the T6SS and QS system. hemN was positively regulated by AnvM after interacting with Anr, which senses oxygen levels and responds to oxidative stress. AnvM positively regulates fliF, flip, and dnpA to synthesize flagella as well as LPS, which leads to activation of TLR5 and TLR2 to turn on the pathways of p38 and ERK1. Under aerobic conditions, AnvM interacts with MvfR, which induces expression of hsiA to regulate the T6SS and represses expression of pqsA to regulate the QS system. katA and hcnA are positively regulated by the AnvM-Anr complex. AnvM positively regulates lptD to regulate LPS, which activates the p38 or ERK1 pathway of TLR2. In addition, Cys44 is a critical site for AnvM function, which senses ROS produced by the host immune system. AnvM also directly interacts with TLR2 and TLR5 to activate the pathways of p38 or ERK1, which causes host immune response. Solid arrows indicate positive regulation, and solid T-bars present negative regulation. Solid lines or dotted lines represent direct or indirect regulatory relationships that were established, respectively.

Text mining of the figure suggests these Homo sapiens genes: TLR5, TRAF6, TLR2, IL1B
